# opine dehydrogenase
EC 1.5.1.28
Class: Oxidoreductases > Acting on the CH-NH group of donors > With NAD+ or NADP+ as acceptor
Systematic name: (2S)-2-{[1-(R)-carboxyethyl]amino}pentanoate:NAD+ oxidoreductase (L-aminopentanoate-forming)
Also called: (2S)-2-{[1-(R)-carboxyethyl]amino}pentanoate dehydrogenase (NAD+, L-aminopentanoate-forming)

[Reaction]
* (2S)-2-{[1-(R)-carboxyethyl]amino}pentanoate + NAD+ + H2O = L-2-aminopentanoic acid + pyruvate + NADH + H+

[Reactions in KEGG]
* (2S)-2-{[1-(R)-Carboxyethyl]amino}pentanoate + NAD+ + H2O <=> L-Norvaline + Pyruvate + NADH + H+ (R03732)

[Substrates]
* (2S)-2-{[1-(R)-carboxyethyl]amino}pentanoate; NAD+; H2O

[Products]
* L-2-aminopentanoic acid; pyruvate; NADH; H+

[Comment]
* In the forward direction, the enzyme from Arthrobacter sp. acts also on secondary amine dicarboxylates such as N-(1-carboxyethyl)methionine and N-(1-carboxyethyl)phenylalanine. Dehydrogenation forms an imine, which dissociates to the amino acid and pyruvate. In the reverse direction, the enzyme acts also on neutral amino acids as an amino donor. They include L-amino acids such as 2-aminopentanoic acid, 2-aminobutyric acid, 2-aminohexanoic acid, 3-chloroalanine, O-acetylserine, methionine, isoleucine, valine, phenylalanine, leucine and alanine. The amino acceptors include 2-oxoacids such as pyruvate, oxaloacetate, glyoxylate and 2-oxobutyrate.

[Orthologs]
* opine dehydrogenase (odh, K04940)

[History]
* EC 1.5.1.28 created 1999

[References]
* Asano Y et al. A new NAD+-dependent opine dehydrogenase from Arthrobacter sp. strain 1C. J Bacteriol 171:4466-71 (1989) PMID:2753861
* Dairi T and Asano Y. Cloning, nucleotide sequencing, and expression of an opine dehydrogenase gene from Arthrobacter sp. strain 1C. Appl Environ Microbiol 61:3169-71 (1995) PMID:7487048
* Kato Y et al. Stereoselective synthesis of opine-type secondary amine carboxylic acids by a new enzyme opine dehydrogenase. Use of recombinant enzymes. J Mol Catal, B Enzym 1:151-160 (1996)
